L-cysteine degradation IV

Organism: Homo sapiens
Source: HumanCyc (gene list; steps from MetaCyc)

Reactions in order:
1. L-cysteine + an unsulfurated [sulfur carrier] => L-alanine + a sulfurated [sulfur carrier] (EC 2.8.1.7; RXN-12588)
   enzyme: cysteine desulfurase, encoded by NFS1

Genes (1): NFS1

Identifier: PWY-8452
Pathway class: L-cysteine Degradation
Evidence in the reference record: experimental
